Drug: Pirlimycin hydrochloride (USAN)
KEGG drug D05501
Also called: Pirlimycin hydrochloride hydrate (JAN)

Properties
* Formula: C17H31ClN2O5S. HCl. H2O
* Exact mass: 464.1515
* Mol weight: 465.43

Efficacy
* Antibacterial, Protein biosynthesis inhibitor

Targets
* 50S ribosomal subunit

Pathways of the targets
* Ribosome (ko03010)

Class
* Antibacterial
* DG01578  Lincosamide antibiotic

Classification
* Drug groups > Antibacterial > DG01578  Lincosamide antibiotic > DG01577  Pirlimycin
* Antimicrobials > Antibacterials > Protein biosynthesis inhibitor > Lincosamide

Comment
* Lincosamide
* Chemical structure group: DG01577

Cross-references
* CAS: 77495-92-2
* PubChem: 47207170
* LigandBox: D05501
